Relations of Homo sapiens 2-methoxy-6-(all-trans-octaprenyl)phenol in HumanCyc, through Pathway Commons
These relations were computed from reaction records, so a cited paper may support only one of the underlying steps.

2-methoxy-6-(all-trans-octaprenyl)phenol is produced from 3-(all-trans-octaprenyl)benzene-1,2-diol; S-adenosyl-L-methionine zwitterion.